Possible Homo sapiens genes, matched automatically to the figure's text: PHGDH, PSAT1, PSPH, MTHFD1, MTHFD2
Possible Mus musculus genes, matched automatically to the figure's text: Phgdh, Psat1, Psph, thf, Mthfd1, Mthfd2

Caption: Serine-glycine synthesis pathway. Intermediates and products (highlighted in cyan) of this metabolic pathway serve as building blocks for the synthesis of proteins, lipids, nucleotides, reducing equivalents (NADH and NADPH), glutathione, and S-adenosyl-methionine (SAM). MTHFD, Methylenetetrahydrofolate dehydrogenase; PHGDH, phosphoglycerate dehydrogenase; PSAT1, phosphoserine Aminotransferase 1; PSPH, phosphoserine phosphatase; SHMT, serine hydroxymethyltransferase. MYCN targets are highlighted in red.
Paper: MYCN and Metabolic Reprogramming in Neuroblastoma. Mohit Bansal, et al. Cancers (Basel). 2022 Sep;14(17):4113. PMC9455056, F3
Pathway figure: MYCN and Metabolic Reprogramming in Neuroblastoma
